1,4-dihydroxy-2-naphthoate polyprenyltransferase
Rhea reaction RHEA:33211

Enzyme classification: EC 2.5.1.74, 1,4-dihydroxy-2-naphthoate polyprenyltransferase
Equation: all-trans-heptaprenyl diphosphate + 1,4-dihydroxy-2-naphthoate + H(+) = 2-demethylmenaquinol-7 + CO2 + diphosphate
Left side:
- all-trans-heptaprenyl diphosphate [all-trans-heptaprenyl diphosphate(3−)]: CHEBI:58206; formula C35H57O7P2, charge -3; SMILES CC(C)=CCC/C(C)=C/CC/C(C)=C/CC/C(C)=C/CC/C(C)=C/CC/C(C)=C/CC/C(C)=C/COP(=O)([O-])OP(=O)([O-])[O-]
- 1,4-dihydroxy-2-naphthoate: CHEBI:11173; formula C11H7O4, charge -1; SMILES O=C([O-])c1cc(O)c2ccccc2c1O
- H(+) [hydron]: CHEBI:15378; formula H, charge 1; SMILES [H+]
Right side:
- 2-demethylmenaquinol-7: CHEBI:64806; formula C45H64O2, charge 0; SMILES CC(C)=CCC/C(C)=C/CC/C(C)=C/CC/C(C)=C/CC/C(C)=C/CC/C(C)=C/CC/C(C)=C/Cc1cc(O)c2ccccc2c1O
- CO2 [carbon dioxide]: CHEBI:16526; formula CO2, charge 0; SMILES O=C=O
- diphosphate [diphosphate(3−)]: CHEBI:33019; formula HO7P2, charge -3; SMILES O=P([O-])([O-])OP(=O)([O-])O
Reaction SMILES (left to right): CC(C)=CCC/C(C)=C/CC/C(C)=C/CC/C(C)=C/CC/C(C)=C/CC/C(C)=C/CC/C(C)=C/COP(=O)([O-])OP(=O)([O-])[O-].O=C([O-])C1=C(O)C2=C(C=CC=C2)C(O)=C1.[H+]>>CC(C)=CCC/C(C)=C/CC/C(C)=C/CC/C(C)=C/CC/C(C)=C/CC/C(C)=C/CC/C(C)=C/CC1=C(\O)C2=C(C=CC=C2)/C(O)=C\1.O=C=O.O=P([O-])([O-])OP(=O)([O-])O
Status: approved, chemically balanced.
Gene Ontology function: GO:0046428 1,4-dihydroxy-2-naphthoate polyprenyltransferase activity
Cross-references: MetaCyc RXN-9190
Specific form of: an all-trans-polyprenyl diphosphate + 1,4-dihydroxy-2-naphthoate + H(+) = a 2-demethylmenaquinol + CO2 + diphosphate (RHEA:26478)
